chemokine receptor cxcr
Organism: Homo sapiens
Source: CellPhoneDB, functional category of intercellular communication
Parent category: receptor

Members (6):
1. CXCR1, CXCR2, CXCR3, CXCR4, CXCR5, CXCR6